Organism: Homo sapiens

Complexes listed under this subunit:
1. [this subunit] x4 [PDB; PDB:6dmm, PDB:1zmm, PDB:6dmq]

Subunit: DEFA4